Compound: all-trans-5,6-Epoxyretinoic acid
KEGG compound C16680
Also called: all-trans-5,6-Epoxy-5,6-dihydroretinoic acid

Properties:
* Formula: C20H28O3
* Exact mass: 316.2038
* Mol weight: 316.43

Reactions:
* Retinoate + NADPH + H+ + Oxygen <=> all-trans-5,6-Epoxyretinoic acid + NADP+ + H2O (R08391, EC 1.14.14.1, 1.14.14.-)

Pathways:
* Retinol metabolism (map00830)

Classification:
* Lipids > PR  Prenol lipids > PR01 Isoprenoids > PR0109 Retinoids

Cross-references:
* PubChem: 51091003
* ChEBI: 80658
* LIPIDMAPS: LMPR01090055
* J-GLOBAL: J121.832H
